Inhibition of N-type Ca ion channels
Key event 1429, AOP-Wiki

Level of organisation: Cellular
Upstream events: Release of G Proteins
Downstream events: Inhibition of neurotransmitter vesicle release

Part of:
- Mu Opioid Receptor Agonism leading to Analgesia via Ca Channel Inhibition (AOP 234, as key event)
- Serotonin 1A Receptor Agonism leading to Anti-depressant Activity via Ca Channel Inhibition (AOP 236, as key event)